Candidate Homo sapiens genes, from OCR of the figure and alias matching: STAT3, PTEN, RAF1, SMAD7

Caption: Regulation of cardiac remodeling by microRNAs and the functions of their target mRNAs. MAPK/ERK pathway plays a crucial impact on signal transduction for myosin growth. PI3K/AKT signaling pathway regulates cell proliferation, metabolism, survival, and angiogenesis and controls the development and transformation of left ventricular hypertrophy. The ERK signaling pathway, a member of the MAPK family, comprises a cascade of a series of successively acting kinases. (a) The role of miR-21 in cardiac remodeling. Regulation of ERK is mediated by miR-21 via inhibiting PTEN and SMAD7 gene expression. (b) The role of miR-133 in cardiac remodeling. MicroRNA-133 plays a role in determining cardiomyocyte hypertrophy by targeting PP2AC. Abbreviations: miR, microRNA; STAT3, signal transducer and activator of transcription 3; NF-κB, nuclear factor-κB; PTEN, phosphatase and tensin homolog; ERK, extracellular signal-regulated kinase; MAPK, mitogen-activated protein kinase; PP2AC, protein phosphatase 2A; Raf-1, Raf-1 proto-oncogene, serine/threonine kinase.
Paper: MicroRNAs as Biomarkers of Systemic Changes in Response to Endurance Exercise—A Comprehensive Review. Aleksandra Soplinska, et al. Diagnostics (Basel). 2020 Oct;10(10):813. PMC7602033, F2
Pathway figure: Cardiac remodeling by microRNAs and the functions of their target mRNAs
